Organism: Mus musculus
Source: miRTarBase
Content: experimentally tested microRNA to target interactions; genes are those of the organism named

Repressed targets with strong evidence (2):
- Fcgr1 (Fc receptor, IgG, high affinity I): Luciferase reporter assay (site AGCAAATATACAGACTGGATCCGG); PMID 22287715
- Bcl6 (B cell leukemia/lymphoma 6): Western blot, Luciferase reporter assay, ChIP-seq, Immunoblot; PMID 25520401

Weak evidence from  brain, PMID 15854907 (1):
- Rtl1 (retrotransposon Gaglike 1)

Weak evidence from HITS-CLIP, PMID 21258322 (8):
Acat1, Ghdc, Gpi1, Polr3k, Spc24, Thap12, Tspan13, Utp6

microRNA: mmu-miR-127-3p
